Organism: Burkholderia mallei (strain NCTC 10229)

Sub-pathway: 5-aminolevulinate from L-glutamyl-tRNA(Glu)
Step 1 of 2: Glutamyl-tRNA reductase, gene hemA (BMA10229_0971), UniProt A2RYL1, EC 1.2.1.70
  (S)-4-amino-5-oxopentanoate + tRNA(Glu) + NADP(+) = L-glutamyl-tRNA(Glu) + NADPH + H(+) [RHEA:12344]
  Evidence for the pathway: by sequence model
Step 2 of 2: Glutamate-1-semialdehyde 2,1-aminomutase, gene hemL (BMA10229_A2601), UniProt A2S9D9, EC 5.4.3.8
  (S)-4-amino-5-oxopentanoate = 5-aminolevulinate [RHEA:14265]
  Cofactors: pyridoxal 5'-phosphate
  Location: Cytoplasm
  Evidence for the pathway: by sequence model

Sub-pathway: coproporphyrinogen-III from 5-aminolevulinate
Step 2 of 4: Porphobilinogen deaminase, gene hemC (BMA10229_A3000), UniProt A2SAH5, EC 2.5.1.61
  4 porphobilinogen + H2O = hydroxymethylbilane + 4 NH4(+) [RHEA:13185]
  Cofactors: dipyrromethane
  Evidence for the pathway: by sequence model
Step 4 of 4: Uroporphyrinogen decarboxylase, gene hemE (BMA10229_A1580), UniProt A2S6J1, EC 4.1.1.37
  uroporphyrinogen III + 4 H(+) = coproporphyrinogen III + 4 CO2 [RHEA:19865]
  Location: Cytoplasm
  Function: Catalyzes the decarboxylation of four acetate groups of uroporphyrinogen-III to yield coproporphyrinogen-III.
  Evidence for the pathway: by sequence model

Sub-pathway: protoporphyrinogen-IX from coproporphyrinogen-III (O2 route)
Step 1 of 1: Oxygen-dependent coproporphyrinogen-III oxidase, gene hemF (BMA10229_A0794), UniProt A2S4B5, EC 1.3.3.3
  coproporphyrinogen III + O2 + 2 H(+) = protoporphyrinogen IX + 2 CO2 + 2 H2O [RHEA:18257]
  Cofactors: a divalent metal cation
  Location: Cytoplasm
  Evidence for the pathway: by sequence model

Pathway: protoporphyrin-IX biosynthesis (porphyrin-containing compound metabolism) in Burkholderia mallei (strain NCTC 10229).
